Reaction: R group 1 Coenzyme A homo sapiens (MNXM5286) + cholesterol (MNXM726122) = CoA (MNXM727276) + Cholesterol ester (MNXM90954)
Not balanced or not checked.
Compounds:
- R group 1 Coenzyme A homo sapiens (MNXM5286; biggM:R1coa_hs), C22H31N7O17P3S*, charge -4, SMILES [*]C(=O)SCCNC(=O)CCNC(=O)[C@H](O)C(C)(C)COP(=O)([O-])OP(=O)([O-])OC[C@H]1O[C@@H](N2C=NC3=C2N=CN=C3N)[C@H](O)[C@@H]1OP(=O)([O-])[O-]
- cholesterol (MNXM726122; chebi:16113), C27H46O, charge 0, SMILES CC(C)CCC[C@@H](C)[C@H]1CC[C@H]2[C@@H]3CC=C4C[C@@H](O)CC[C@]4(C)[C@H]3CC[C@]12C
- CoA (MNXM727276; chebi:57287), C21H32N7O16P3S, charge -4, SMILES CC(C)(COP(=O)([O-])OP(=O)([O-])OC[C@H]1O[C@@H](N2C=NC3=C2N=CN=C3N)[C@H](O)[C@@H]1OP(=O)([O-])[O-])[C@@H](O)C(=O)NCCC(=O)NCCS
- Cholesterol ester (MNXM90954; biggM:xolest_hs), C28H45O2*, charge 0, SMILES [*]C(=O)O[C@H]1CC[C@@]2(C)C(=CC[C@H]3[C@@H]4CC[C@H]([C@H](C)CCCC(C)C)[C@@]4(C)CC[C@@H]32)C1

The same reaction in each source database:
- BiGG: Coenzyme A + Cholesterol ester = R group 1 Coenzyme A homo sapiens + Chsterol c

Names: Sterol O-acyltransferase (acyl-Coenzyme A: cholesterol acyltransferase) 1

Source identifiers: BiGG SOAT11, BiGG SOAT11r
MetaNetX MNXR104470
